One subsystem of iSBO_1134, a genome-scale metabolic model of Shigella boydii Sb227: 7 reactions and 4 genes.

1. Glutathione peridoxase, EC 1.11.1.9
   2 Reduced glutathione + Hydrogen peroxide => Oxidized glutathione + 2 H2O  (cytosol)
   Genes: btuE

2. O-acetyl-L-serine sulfhydrylase, EC 2.5.1.47
   O-Acetyl-L-serine + Thiosulfate => Acetate + S-Sulfo-L-cysteine  (cytosol)
   Genes: cysM

3. Glycolate oxidase
   2-Demethylmenaquinone 8 + Glycolate => 2-Demethylmenaquinol 8 + Glyoxylate  (cytosol)

4. Glycolate oxidase
   Glycolate + Menaquinone 8 => Glyoxylate + Menaquinol 8  (cytosol)

5. Glycolate oxidase
   Glycolate + Ubiquinone-8 => Glyoxylate + Ubiquinol-8  (cytosol)

6. 2-hydroxyhepta-2,4-diene-1,7-dioate isomerase
   2-Hydroxyhepta-2-4-dienedioate <=> 2-Oxohept-3-ene-1,7-dioate  (cytosol)
   Genes: hpaG

7. Agmatine/putrescine antiporter (periplasm)
   Agmatine [periplasm] + Putrescine [cytosol] <=> Agmatine [cytosol] + Putrescine [periplasm]
   Genes: pheP

Genes: btuE, cysM, hpaG, pheP

Subsystem: Exchange